Organism: Homo sapiens

Regulation collected from pathway and interaction resources:
- BIRC6+RPS27A complex activates [this gene product] [SIGNOR; PMID 34199813]
- BIRC6+UBA52 complex activates [this gene product] [SIGNOR; PMID 34199813]
- BIRC6+UBB complex activates [this gene product] [SIGNOR; PMID 34199813]
- BIRC6+UBC complex activates [this gene product] [SIGNOR; PMID 34199813]
- RPS27A+UBE2A complex activates [this gene product] [SIGNOR; PMID 34199813]
- RPS27A+UBE2B complex activates [this gene product] [SIGNOR; PMID 34199813]
- RPS27A+UBE2C complex activates [this gene product] [SIGNOR; PMID 34199813]
- RPS27A+UBE2D1 complex activates [this gene product] [SIGNOR; PMID 34199813]
- RPS27A+UBE2D2 complex activates [this gene product] [SIGNOR; PMID 34199813]
- RPS27A+UBE2D3 complex activates [this gene product] [SIGNOR; PMID 34199813]
- RPS27A+UBE2D4 complex activates [this gene product] [SIGNOR; PMID 34199813]
- RPS27A+UBE2E1 complex activates [this gene product] [SIGNOR; PMID 34199813]
- RPS27A+UBE2E2 complex activates [this gene product] [SIGNOR; PMID 34199813]
- RPS27A+UBE2E3 complex activates [this gene product] [SIGNOR; PMID 34199813]
- RPS27A+UBE2G1 complex activates [this gene product] [SIGNOR; PMID 34199813]
- RPS27A+UBE2G2 complex activates [this gene product] [SIGNOR; PMID 34199813]
- RPS27A+UBE2H complex activates [this gene product] [SIGNOR; PMID 34199813]
- RPS27A+UBE2I complex activates [this gene product] [SIGNOR; PMID 34199813]
- RPS27A+UBE2J1 complex activates [this gene product] [SIGNOR; PMID 34199813]
- RPS27A+UBE2J2 complex activates [this gene product] [SIGNOR; PMID 34199813]
- RPS27A+UBE2K complex activates [this gene product] [SIGNOR; PMID 34199813]
- RPS27A+UBE2L3 complex activates [this gene product] [SIGNOR; PMID 34199813]
- RPS27A+UBE2L5 complex activates [this gene product] [SIGNOR; PMID 34199813]
- RPS27A+UBE2L6 complex activates [this gene product] [SIGNOR; PMID 34199813]
- RPS27A+UBE2M complex activates [this gene product] [SIGNOR; PMID 34199813]
- RPS27A+UBE2N complex activates [this gene product] [SIGNOR; PMID 34199813]
- RPS27A+UBE2NL complex activates [this gene product] [SIGNOR; PMID 34199813]
- RPS27A+UBE2Q1 complex activates [this gene product] [SIGNOR; PMID 34199813]
- RPS27A+UBE2Q2 complex activates [this gene product] [SIGNOR; PMID 34199813]
- RPS27A+UBE2R2 complex activates [this gene product] [SIGNOR; PMID 34199813]
- RPS27A+UBE2S complex activates [this gene product] [SIGNOR; PMID 34199813]
- RPS27A+UBE2T complex activates [this gene product] [SIGNOR; PMID 34199813]
- RPS27A+UBE2U complex activates [this gene product] [SIGNOR; PMID 34199813]
- RPS27A+UBE2V1 complex activates [this gene product] [SIGNOR; PMID 34199813]
- RPS27A+UBE2V2 complex activates [this gene product] [SIGNOR; PMID 34199813]
- RPS27A+UBE2W complex activates [this gene product] [SIGNOR; PMID 34199813]
- RPS27A+UBE2Z complex activates [this gene product] [SIGNOR; PMID 34199813]
- UBA52+UBE2A complex activates [this gene product] [SIGNOR; PMID 34199813]
- UBA52+UBE2B complex activates [this gene product] [SIGNOR; PMID 34199813]
- UBA52+UBE2C complex activates [this gene product] [SIGNOR; PMID 34199813]
- UBA52+UBE2D1 complex activates [this gene product] [SIGNOR; PMID 34199813]
- UBA52+UBE2D2 complex activates [this gene product] [SIGNOR; PMID 34199813]
- UBA52+UBE2D3 complex activates [this gene product] [SIGNOR; PMID 34199813]
- UBA52+UBE2D4 complex activates [this gene product] [SIGNOR; PMID 34199813]
- UBA52+UBE2E1 complex activates [this gene product] [SIGNOR; PMID 34199813]
- UBA52+UBE2E2 complex activates [this gene product] [SIGNOR; PMID 34199813]
- UBA52+UBE2E3 complex activates [this gene product] [SIGNOR; PMID 34199813]
- UBA52+UBE2G1 complex activates [this gene product] [SIGNOR; PMID 34199813]
- UBA52+UBE2G2 complex activates [this gene product] [SIGNOR; PMID 34199813]
- UBA52+UBE2H complex activates [this gene product] [SIGNOR; PMID 34199813]
- UBA52+UBE2I complex activates [this gene product] [SIGNOR; PMID 34199813]
- UBA52+UBE2J1 complex activates [this gene product] [SIGNOR; PMID 34199813]
- UBA52+UBE2J2 complex activates [this gene product] [SIGNOR; PMID 34199813]
- UBA52+UBE2K complex activates [this gene product] [SIGNOR; PMID 34199813]
- UBA52+UBE2L3 complex activates [this gene product] [SIGNOR; PMID 34199813]
- UBA52+UBE2L5 complex activates [this gene product] [SIGNOR; PMID 34199813]
- UBA52+UBE2L6 complex activates [this gene product] [SIGNOR; PMID 34199813]
- UBA52+UBE2M complex activates [this gene product] [SIGNOR; PMID 34199813]
- UBA52+UBE2N complex activates [this gene product] [SIGNOR; PMID 34199813]
- UBA52+UBE2NL complex activates [this gene product] [SIGNOR; PMID 34199813]
- UBA52+UBE2Q1 complex activates [this gene product] [SIGNOR; PMID 34199813]
- UBA52+UBE2Q2 complex activates [this gene product] [SIGNOR; PMID 34199813]
- UBA52+UBE2R2 complex activates [this gene product] [SIGNOR; PMID 34199813]
- UBA52+UBE2S complex activates [this gene product] [SIGNOR; PMID 34199813]
- UBA52+UBE2T complex activates [this gene product] [SIGNOR; PMID 34199813]
- UBA52+UBE2U complex activates [this gene product] [SIGNOR; PMID 34199813]
- UBA52+UBE2V1 complex activates [this gene product] [SIGNOR; PMID 34199813]
- UBA52+UBE2V2 complex activates [this gene product] [SIGNOR; PMID 34199813]
- UBA52+UBE2W complex activates [this gene product] [SIGNOR; PMID 34199813]
- UBA52+UBE2Z complex activates [this gene product] [SIGNOR; PMID 34199813]
- UBB+UBE2A complex activates [this gene product] [SIGNOR; PMID 34199813]
- UBB+UBE2B complex activates [this gene product] [SIGNOR; PMID 34199813]
- UBB+UBE2C complex activates [this gene product] [SIGNOR; PMID 34199813]
- UBB+UBE2D1 complex activates [this gene product] [SIGNOR; PMID 34199813]
- UBB+UBE2D2 complex activates [this gene product] [SIGNOR; PMID 34199813]
- UBB+UBE2D3 complex activates [this gene product] [SIGNOR; PMID 34199813]
- UBB+UBE2D4 complex activates [this gene product] [SIGNOR; PMID 34199813]
- UBB+UBE2E1 complex activates [this gene product] [SIGNOR; PMID 34199813]
- UBB+UBE2E2 complex activates [this gene product] [SIGNOR; PMID 34199813]
- UBB+UBE2E3 complex activates [this gene product] [SIGNOR; PMID 34199813]
- UBB+UBE2G1 complex activates [this gene product] [SIGNOR; PMID 34199813]
- UBB+UBE2G2 complex activates [this gene product] [SIGNOR; PMID 34199813]
- UBB+UBE2H complex activates [this gene product] [SIGNOR; PMID 34199813]
- UBB+UBE2I complex activates [this gene product] [SIGNOR; PMID 34199813]
- UBB+UBE2J1 complex activates [this gene product] [SIGNOR; PMID 34199813]
- UBB+UBE2J2 complex activates [this gene product] [SIGNOR; PMID 34199813]
- UBB+UBE2K complex activates [this gene product] [SIGNOR; PMID 34199813]
- UBB+UBE2L3 complex activates [this gene product] [SIGNOR; PMID 34199813]
- UBB+UBE2L5 complex activates [this gene product] [SIGNOR; PMID 34199813]
- UBB+UBE2L6 complex activates [this gene product] [SIGNOR; PMID 34199813]
- UBB+UBE2M complex activates [this gene product] [SIGNOR; PMID 34199813]
- UBB+UBE2N complex activates [this gene product] [SIGNOR; PMID 34199813]
- UBB+UBE2NL complex activates [this gene product] [SIGNOR; PMID 34199813]
- UBB+UBE2Q1 complex activates [this gene product] [SIGNOR; PMID 34199813]
- UBB+UBE2Q2 complex activates [this gene product] [SIGNOR; PMID 34199813]
- UBB+UBE2R2 complex activates [this gene product] [SIGNOR; PMID 34199813]
- UBB+UBE2S complex activates [this gene product] [SIGNOR; PMID 34199813]
- UBB+UBE2T complex activates [this gene product] [SIGNOR; PMID 34199813]
- UBB+UBE2U complex activates [this gene product] [SIGNOR; PMID 34199813]
- UBB+UBE2V1 complex activates [this gene product] [SIGNOR; PMID 34199813]
- UBB+UBE2V2 complex activates [this gene product] [SIGNOR; PMID 34199813]
- UBB+UBE2W complex activates [this gene product] [SIGNOR; PMID 34199813]
- UBB+UBE2Z complex activates [this gene product] [SIGNOR; PMID 34199813]
- UBC+UBE2A complex activates [this gene product] [SIGNOR; PMID 34199813]
- UBC+UBE2B complex activates [this gene product] [SIGNOR; PMID 34199813]
- UBC+UBE2C complex activates [this gene product] [SIGNOR; PMID 34199813]
- UBC+UBE2D1 complex activates [this gene product] [SIGNOR; PMID 34199813]
- UBC+UBE2D2 complex activates [this gene product] [SIGNOR; PMID 34199813]
- UBC+UBE2D3 complex activates [this gene product] [SIGNOR; PMID 34199813]
- UBC+UBE2D4 complex activates [this gene product] [SIGNOR; PMID 34199813]
- UBC+UBE2E1 complex activates [this gene product] [SIGNOR; PMID 34199813]
- UBC+UBE2E2 complex activates [this gene product] [SIGNOR; PMID 34199813]
- UBC+UBE2E3 complex activates [this gene product] [SIGNOR; PMID 34199813]
- UBC+UBE2G1 complex activates [this gene product] [SIGNOR; PMID 34199813]
- UBC+UBE2G2 complex activates [this gene product] [SIGNOR; PMID 34199813]
- UBC+UBE2H complex activates [this gene product] [SIGNOR; PMID 34199813]
- UBC+UBE2I complex activates [this gene product] [SIGNOR; PMID 34199813]
- UBC+UBE2J1 complex activates [this gene product] [SIGNOR; PMID 34199813]
- UBC+UBE2J2 complex activates [this gene product] [SIGNOR; PMID 34199813]
- UBC+UBE2K complex activates [this gene product] [SIGNOR; PMID 34199813]
- UBC+UBE2L3 complex activates [this gene product] [SIGNOR; PMID 34199813]
- UBC+UBE2L5 complex activates [this gene product] [SIGNOR; PMID 34199813]
- UBC+UBE2L6 complex activates [this gene product] [SIGNOR; PMID 34199813]
- UBC+UBE2M complex activates [this gene product] [SIGNOR; PMID 34199813]
- UBC+UBE2N complex activates [this gene product] [SIGNOR; PMID 34199813]
- UBC+UBE2NL complex activates [this gene product] [SIGNOR; PMID 34199813]
- UBC+UBE2Q1 complex activates [this gene product] [SIGNOR; PMID 34199813]
- UBC+UBE2Q2 complex activates [this gene product] [SIGNOR; PMID 34199813]
- UBC+UBE2R2 complex activates [this gene product] [SIGNOR; PMID 34199813]
- UBC+UBE2S complex activates [this gene product] [SIGNOR; PMID 34199813]
- UBC+UBE2T complex activates [this gene product] [SIGNOR; PMID 34199813]
- UBC+UBE2U complex activates [this gene product] [SIGNOR; PMID 34199813]
- UBC+UBE2V1 complex activates [this gene product] [SIGNOR; PMID 34199813]
- UBC+UBE2V2 complex activates [this gene product] [SIGNOR; PMID 34199813]
- UBC+UBE2W complex activates [this gene product] [SIGNOR; PMID 34199813]
- UBC+UBE2Z complex activates [this gene product] [SIGNOR; PMID 34199813]
- hsa-miR-15a-5p targets the mRNA of [this gene product] [miRecords; PMID 18362358]
- hsa-miR-16 targets the mRNA of [this gene product] [miRecords; PMID 18362358]
- Binding partners, no direction known: HERC3 [HPRD, InnateDB; PMID 18535780]

Intercellular roles and location: intracellular, transmembrane

Target: HERC6
Identifier: Q8IVU3
Protein name: Probable E3 ISG15--protein ligase HERC6